TCERG1
Organism: Homo sapiens
Identifier: O14776
Protein name: Transcription elongation regulator 1

Regulation collected from pathway and interaction resources:
1. SF1 (Splicing factor 1) represses transcription of TCERG1 [TRRUST; PMID 11604498]
2. Binding partners, no direction known: BARD1 [HPRD, Lit-BM-17, SPIKE; PMID 15383276, 16713569]; CHD3 [HPRD, SPIKE; PMID 15383276, 16713569]; GRB2 [SPIKE; PMID 20936779]; HSPA1A [HPRD, SPIKE; PMID 15456888, 16713569]; HTT [BioGRID, HINT, HPRD, Lit-BM-17, SPIKE; PMID 11172033, 15383276, 17500595, 16713569]; LUC7L [HPRD, SPIKE; PMID 15383276, 16713569]; PCBP1 [HPRD, SPIKE; PMID 15456888, 16713569]; PIAS4 [HPRD, SPIKE; PMID 15383276, 16713569]; POLR2A [BioGRID, HPRD, Lit-BM-17; PMID 17218272, 10908677, 9315662]; SETDB1 [HPRD, SPIKE; PMID 15383276, 16713569]; SF1 [HINT, HPRD; PMID 11604498, 15456888, 16055720]; SF3A1 [HINT, HPRD; PMID 16055720, 35271311, 15456888]; TCERG1 [DIP, HINT, IntAct; PMID 17060612, 19660470, 23436654]; U2AF2 [HINT, HPRD, SPIKE; PMID 15456888, 16055720, 16713569]; WBP4 [DOMINO, SPIKE; PMID 16055720]; WWOX [DOMINO, SPIKE; PMID 16055720]

Intercellular roles and location: intracellular